DVU1419 regulon
Desulfovibrio vulgaris Hildenborough, RegPrecise 3

Regulator family: Fis
Regulator locus tag: DVU1419
Regulog: DVU1419 - Desulfovibrionales
Regulator type: Transcription factor
Size: 3 genes in 2 operons
Method: comparative genomics reconstruction; positions are relative to the first gene's start codon

Regulated operons:
- DVU0036. Site: TGTGCATCACCATGCACA at -149 (score 5.3). Genes: DVU0036: zinc resistance-associated protein.
- hydH-atoC. Sites: TGTGCATCTTATTGCACG at -208 (score 5.4); TGTGCCATCGTTTGCACA at -179 (score 5.3). Genes: hydH (DVU1418): PAS/PAC sensor signal transduction histidine kinase; atoC (DVU1419): two component, sigma54 specific, transcriptional regulator, Fis family.
